Curated chemical-gene interactions, Comparative Toxicogenomics Database
Organism: Chironomus tentans

The compound results in increased expression of mRNA:
- HSP70 (PMID 16624371)

Compound: Cadmium Chloride (MeSH D019256)
